dnaA-diaA complex
Organism: Escherichia coli K-12
Complex Portal accession: CPX-1963
Also called: DiaA-DnaA-DNA complex
Assembly: Hetero-octamer

A diaA tetramer binds to up 4 molecules of dnaA and stimulates dnaA assembly at the dnaA-oligomerization region of the chromosomal origin, oriC. This drastically increases the affinity of the linked dnaA molecules for DNA. diaA also has a negative effect on the initiation of DNA replication by inhibiting. dnaA from binding to the DnaB-DnaC complex (CPX-1934).

Properties: diaA forms a non-functional homotetramer in which each protomer has a dnaA-binding site. diaA C-terminus binds to the dnaA N-terminus. diaA Leu-190 and Phe-191 are essential for binding to dnaA. dnaA Pro-46 is an essential residue for the binding to diaA and dnaB.

Gene Ontology: DnaA-DiaA complex (GO:1990102); single-stranded DNA binding (GO:0003697); positive regulation of DNA-dependent DNA replication initiation (GO:0032298)

Components:
- ATP (CHEBI:15422), 4 copies
- dnaA (Chromosomal replication initiator protein DnaA, UniProt P03004), 4 copies
- diaA (DnaA initiator-associating protein DiaA, UniProt P66817), 4 copies

PDB structures: 2yva
Evidence: physical interaction evidence used in manual assertion (ECO:0000353); intact:EBI-6552072